Pathway figure: Oxidative stress and antioxidants in the context of non-alcoholic fatty liver disease (NAFLD)
Paper: Role of Oxidative Stress in the Pathogenesis of Non-Alcoholic Fatty Liver Disease: Implications for Prevention and Therapy. Johanna C. Arroyave-Ospina, et al. Antioxidants (Basel). 2021 Feb;10(2):174. PMC7911109, F1
Candidate Homo sapiens genes, from OCR of the figure and alias matching: TG, ATF4, ATF6

Caption: Overview of oxidative stress and antioxidants in the context of non-alcoholic fatty liver disease (NAFLD). The pathogenesis of NAFLD is a multifactorial process involving several mechanisms, ultimately leading to a disturbed redox balance. Impairment of lipid metabolism, e.g., by excessive dietary intake of fat and carbohydrates, leads to steatosis. This can be aggravated by insulin resistance. Free fatty acids (imported by, e.g., CD36 or FAT) such as palmitate cause lipotoxicity by increasing the levels of toxic lipid species such as ceramides and diacylglycerols (DAG). Mitochondrial dysfunction, impairment of β-oxidation, and endoplasmic reticulum (ER) stress can all increase the generation of ROS leading to lipid peroxidation. ER stress induces the UPR, i.e., Unfolded Protein Response. Sustained ER stress and sustained activation of the UPR will trigger activation of the ER stress proteins PERK, ATF6, ATF4, and CHOP, leading to a proinflammatory response and activation of cell death pathways in hepatocytes. ER stress might lead to the activation of sterol regulatory element-binding protein 1C (SREBP1c) and further translocation to the nucleus, thus promoting hepatic lipogenesis. The impaired redox balance also affects the antioxidant response (e.g., the Nrf2 pathway) and leads to decreased levels of antioxidants (e.g., GSH and SOD).
